Pentisomicin (USAN/INN)
KEGG drug D05425

[Properties]
Formula: C19H37N5O7
Exact mass: 447.2693
Mol weight: 447.53

[Efficacy]
Antibiotic

[Class]
Antibacterial
DG01447  Aminoglycoside antibiotic

[Classification]
Drug groups > Antibacterial > DG01447  Aminoglycoside antibiotic
Antimicrobials > Antibacterials > Protein biosynthesis inhibitor > Aminoglycoside

[Cross-references]
CAS: 55870-64-9
PubChem: 47207096
LigandBox: D05425
J-GLOBAL: J11.051E
